MNXR119441: 2-keto-4-hydroxy-5-phosphonopentanoate aminotransferase

Reaction: 2-amino-4-hydroxy-5-phosphonopentanoate (MNXM147370) + a 2-oxo acid = 2-keto-4-hydroxy-5-phosphopentanoate (MNXM147372) + an L-alpha-amino acid (MNXM381)
Not balanced or not checked.
Compounds:
- 2-amino-4-hydroxy-5-phosphonopentanoate (MNXM147370; metacycM:CPD-16794), C5H11NO6P, charge -1, SMILES [NH3+]C(CC(O)CP(=O)([O-])O)C(=O)[O-]
- a 2-oxo acid (named as in the source reaction)
- 2-keto-4-hydroxy-5-phosphopentanoate (MNXM147372; metacycM:CPD-16788), C5H7O7P, charge -2, SMILES O=C([O-])C(=O)CC(O)CP(=O)([O-])O
- an L-alpha-amino acid (MNXM381; chebi:59869), C2H4NO2*, charge 0, SMILES [*][C@H]([NH3+])C(=O)[O-]
EC numbers: 2.6.1

The same reaction in each source database:
- MetaCyc RXN-15550 (2-keto-4-hydroxy-5-phosphonopentanoate aminotransferase): 2-keto-4-hydroxy-5-phosphopentanoate + an L-amino acid => 2-amino-4-hydroxy-5-phosphonopentanoate + a 2-oxo carboxylate
